Relations of Homo sapiens NME6 in Recon X, through Pathway Commons
These relations were computed from reaction records, so a cited paper may support only one of the underlying steps.

NME6 catalyses a step that follows the step catalysed by A4GALT [PMID 10747952, 10748143, 11896312]; AACS [PMID 7061426, 7150652, 8717435, 16906315]; ACAD8 [PMID 11768308]; ACAD9 [PMID 11768308]; ACADL [PMID 11768308]; ACADM [PMID 11768308]; ACADVL [PMID 11768308]; ACO1 [PMID 7061426, 7150652, 8717435, 16906315]; ACO2 [PMID 7061426, 7150652, 8717435, 16906315]; ACOT8 [PMID 179827, 9305892]; ACOX1 [PMID 11768308]; ACOX3 [PMID 11768308]; ACSL1 [PMID 1735445, 1988962, 2355017, 6361812, 7061426, 7150652 and 5 more]; ACSL3 [PMID 1735445, 1988962, 2355017, 6361812, 7061426, 7150652 and 5 more]; ACSL4 [PMID 1735445, 1988962, 2355017, 6361812, 7061426, 7150652 and 5 more]; ACSL5 [PMID 1735445, 1988962, 2355017, 6361812, 7061426, 7150652 and 5 more]; ACSS1 [PMID 7061426, 7150652, 8717435, 16906315]; ACSS2 [PMID 7061426, 7150652, 8717435, 16906315]; ACSS3 [PMID 7061426, 7150652, 8717435, 16906315]; ADH1A [PMID 1968061, 3511062, 4436331, 8460164]; ADH1B [PMID 1968061, 3511062, 4436331, 8460164]; ADH1C [PMID 1968061, 3511062, 4436331, 8460164]; ADH4 [PMID 1968061, 3511062, 4436331, 8460164]; ADH5 [PMID 1968061, 3511062, 4436331, 8460164]; ADH6 [PMID 1968061, 3511062, 4436331, 8460164].
NME6 catalyses a step that follows the step catalysed by ADH7 [PMID 1968061, 3511062, 4436331, 8460164]; AK1; AK5 [PMID 9434148, 10215863]; AK7; ALDH1A3 [PMID 11078702]; ALDH3A1 [PMID 11078702]; ALDH3B1 [PMID 11078702]; ALDH3B2 [PMID 11078702]; ALDH5A1 [PMID 4276999, 11945275]; ALG5 [PMID 8280060, 10359825]; AOX1 [PMID 131802, 1810251]; APRT [PMID 6014, 20958, 1296212, 3003500, 4383524, 4391087 and 12 more]; ASNS [PMID 1968061, 2564390, 2886907, 3511062]; ATP6V0A1 [PMID 9572882, 9916796, 10224039, 10888887, 12628346, 18157129 and 2 more]; ATP6V0A2 [PMID 10224039, 12628346]; ATP6V0A4 [PMID 10224039, 12628346]; ATP6V0B [PMID 9572882, 9916796, 10224039, 10888887, 12628346, 18157129 and 2 more]; ATP6V0C [PMID 9572882, 9916796, 10224039, 10888887, 12628346, 18157129 and 2 more]; ATP6V0D1 [PMID 9572882, 9916796, 10224039, 10888887, 12628346, 18157129 and 2 more]; ATP6V0D2 [PMID 10224039, 12628346]; ATP6V0E1 [PMID 9572882, 9916796, 10224039, 10888887, 12628346, 18157129 and 2 more]; ATP6V1A [PMID 9572882, 9916796, 10224039, 10888887, 12628346, 18157129 and 2 more]; ATP6V1B1 [PMID 10224039, 12628346]; ATP6V1B2 [PMID 9572882, 9916796, 10224039, 10888887, 12628346, 18157129 and 2 more]; ATP6V1C1 [PMID 9572882, 9916796, 10224039, 10888887, 12628346, 18157129 and 2 more].
NME6 catalyses a step that follows the step catalysed by ATP6V1C2 [PMID 10224039, 12628346]; ATP6V1D [PMID 9572882, 9916796, 10224039, 10888887, 12628346, 18157129 and 2 more]; ATP6V1E1 [PMID 9572882, 9916796, 10224039, 10888887, 12628346, 18157129 and 2 more]; ATP6V1E2 [PMID 10224039, 12628346]; ATP6V1F [PMID 9572882, 9916796, 10224039, 10888887, 12628346, 18157129 and 2 more]; ATP6V1G1 [PMID 9572882, 9916796, 10224039, 10888887, 12628346, 18157129 and 2 more]; ATP6V1G2 [PMID 10224039, 12628346]; ATP6V1G3 [PMID 10224039, 12628346]; ATP6V1H [PMID 9572882, 9916796, 10224039, 10888887, 12628346, 18157129 and 2 more]; BCAT1 [PMID 1968061, 3511062, 6933702, 9165094]; CAD [PMID 1968061, 3511062]; CFAP410 [PMID 1735445, 1988962, 2355017, 6361812, 7892212]; CMPK1 [PMID 10462544, 11912132]; CRAT [PMID 1735445, 1988962, 2355017, 3759988, 6361812, 7892212 and 1 more]; CTPS1; CTPS2 [PMID 1968061, 3511062]; CYB5D1 [PMID 1296212, 3003500, 4762917, 4797019, 4822504, 5059882 and 4 more]; DPM2 [PMID 7680492, 8193350, 8407896, 8806613, 9325057, 9463366 and 5 more]; DTYMK [PMID 8024690, 8967971, 10585400]; ELOVL1 [PMID 1735445, 1988962, 2355017, 6361812, 7892212, 10970790]; ENO2 [PMID 5939, 6626557, 8967971, 10585400]; ENO3 [PMID 5939, 6626557, 8967971, 10585400]; ENTPD1 [PMID 31912, 237878, 1968061, 3511062, 4380255, 8981046 and 3 more]; ENTPD2 [PMID 31912, 237878, 1968061, 3511062, 4380255, 8981046 and 3 more]; ENTPD3 [PMID 31912, 237878, 1968061, 3511062, 4380255, 8981046 and 3 more].
NME6 catalyses a step that follows the step catalysed by ENTPD8 [PMID 31912, 237878, 1968061, 3511062, 4380255, 8981046 and 3 more]; ESD [PMID 1968061, 3511062, 4436331, 8460164]; FTCD [PMID 1968061, 3511062, 12815595]; GFPT1 [PMID 1460020, 1968061, 3511062, 10198162, 11842094]; GFPT2 [PMID 1460020, 1968061, 3511062, 10198162, 11842094]; GLUL [PMID 1296212, 3003500, 4762917, 4797019, 4822504, 5059882 and 1 more]; GMPS [PMID 1968061, 3511062]; GNE [PMID 10330343, 10431835]; GOT1 [PMID 1968061, 2225456, 3346220, 3511062, 6930651, 7113743 and 2 more]; GPT [PMID 1296212, 1968061, 3003500, 3511062, 4762917, 4797019 and 6 more]; GPT2 [PMID 1296212, 1968061, 3003500, 3511062, 4762917, 4797019 and 6 more]; GPX2 [PMID 1968061, 3511062, 15802613, 17015272, 17015273]; GPX4 [PMID 1968061, 3511062, 15802613, 17015272, 17015273]; GSR [PMID 1968061, 3511062, 10708558]; GSS [PMID 1968061, 3511062]; GUK1 [PMID 8663313]; GYG1 [PMID 8602861, 9857012, 15238248]; GYG2 [PMID 8602861, 9857012, 15238248]; GYS1 [PMID 8602861, 9857012, 15238248]; GYS2 [PMID 8602861, 9857012, 15238248]; HACD1 [PMID 1296212, 1968061, 3003500, 3511062, 4762917, 4797019 and 8 more]; HACD2 [PMID 1296212, 1968061, 3003500, 3511062, 4762917, 4797019 and 8 more]; HAGH [PMID 1968061, 3511062, 8550579, 15117945]; HAS2 [PMID 8651928, 8798477, 8798544, 9083017, 12512858]; HAS3 [PMID 8651928, 8798477, 8798544, 9083017, 12512858].
NME6 catalyses a step that follows the step catalysed by HIBCH [PMID 1968061, 3511062]; HMGCR [PMID 1735445, 1988962, 2355017, 2991281, 6361812, 7892212 and 2 more]; HPRT1 [PMID 6014, 20958, 1296212, 3003500, 4383524, 4391087 and 12 more]; IDH1 [PMID 1735445, 1988962, 2355017, 6361812, 7892212]; IDH2 [PMID 1735445, 1988962, 2355017, 6361812, 7892212]; ITPA [PMID 10727395]; KIAA0319 [PMID 4276999, 11945275]; KYAT1 [PMID 1968061, 3511062, 8908429, 10559215, 10756023, 13357462 and 1 more]; LDHA [PMID 1296212, 2440048, 3003500, 4762917, 4797019, 4822504 and 6 more]; LDHAL6A [PMID 1296212, 2440048, 3003500, 4762917, 4797019, 4822504 and 6 more]; LDHAL6B [PMID 1296212, 2440048, 3003500, 4762917, 4797019, 4822504 and 6 more]; LDHB [PMID 1296212, 2440048, 3003500, 4762917, 4797019, 4822504 and 6 more]; LDHD [PMID 1296212, 3003500, 4762917, 4797019, 4822504, 5059882 and 5 more]; LGSN [PMID 1296212, 3003500, 4762917, 4797019, 4822504, 5059882 and 1 more]; MARK1 [PMID 1735445, 1988962, 2355017, 6361812, 7892212]; ME1 [PMID 1296212, 1993674, 3003500, 4762917, 4797019, 4822504 and 4 more]; MECR [PMID 1968061, 3511062, 9639574, 15845418, 16600197]; MPST [PMID 1296212, 3003500, 4762917, 4797019, 4822504, 4828222 and 4 more]; NADK; NADSYN1 [PMID 1968061, 3511062]; NME1 [PMID 8967971, 10585400]; NME1-NME2 [PMID 8967971, 10585400]; NME2 [PMID 8967971, 10585400]; NME3 [PMID 8967971, 10585400]; NME4 [PMID 8967971, 10585400].
NME6 catalyses a step that follows the step catalysed by NME5 [PMID 8967971, 10585400]; NME7 [PMID 8967971, 10585400]; NUDT2 [PMID 7767787, 9479504]; OPLAH [PMID 1968061, 3511062, 9751079]; OTC [PMID 7061426, 7150652, 8717435, 16906315]; PCK1 [PMID 8325643, 8967971, 10585400, 17211624, 17888579, 17888580]; PECR [PMID 1968061, 3511062, 9639574, 15845418, 16600197]; PFKL [PMID 1735445, 1988962, 2355017, 6361812, 7892212]; PFKM [PMID 1735445, 1988962, 2355017, 6361812, 7892212]; PFKP [PMID 1735445, 1988962, 2355017, 6361812, 7892212]; PIGA [PMID 7680492, 8193350, 8407896, 8806613, 9325057, 9463366 and 5 more]; PIGC [PMID 7680492, 8193350, 8407896, 8806613, 9325057, 9463366 and 5 more]; PIGH [PMID 7680492, 8193350, 8407896, 8806613, 9325057, 9463366 and 5 more]; PIGP [PMID 7680492, 8193350, 8407896, 8806613, 9325057, 9463366 and 5 more]; PIGQ [PMID 7680492, 8193350, 8407896, 8806613, 9325057, 9463366 and 5 more]; PKLR [PMID 3126495, 8967971, 10585400]; PKM [PMID 1854723, 8967971, 10585400]; PPAT [PMID 1968061, 3511062, 8106516, 8380692, 9108165]; PPCDC [PMID 438652, 1735445, 1988962, 2355017, 6173037, 6361812 and 4 more]; QPRT [PMID 422125, 1577759, 4288894, 4803836, 9689047]; RRM1 [PMID 14729598, 16376858]; RRM2 [PMID 14729598, 16376858]; SGPL1 [PMID 1459, 8132483, 14598172, 18406340]; SI [PMID 11945275]; SLC15A2 [PMID 1968061, 3511062, 12905028].
NME6 catalyses a step that follows the step catalysed by SLC16A3 [PMID 1296212, 3003500, 4762917, 4797019, 4822504, 5059882 and 13 more]; SLC16A7 [PMID 1296212, 3003500, 4762917, 4797019, 4822504, 5059882 and 14 more]; SLC1A1 [PMID 1968061, 3511062, 14530974]; SLC1A2 [PMID 1968061, 3511062, 14530974]; SLC1A4 [PMID 1968061, 3511062, 11824937, 14502423]; SLC1A5 [PMID 1296212, 3003500, 4762917, 4797019, 4822504, 5059882 and 2 more]; SLC1A6 [PMID 1968061, 3511062, 14530974]; SLC1A7 [PMID 1968061, 3511062, 14530974]; SLC25A12 [PMID 1968061, 3511062, 14598172]; SLC25A13 [PMID 1968061, 3511062, 14598172]; SLC25A18 [PMID 1968061, 3511062, 14598172]; SLC25A19 [PMID 1296212, 3003500, 4762917, 4797019, 4822504, 5059882 and 9 more]; SLC25A20 [PMID 1968061, 3511062, 10823827]; SLC25A22 [PMID 1968061, 3511062, 14598172]; SLC25A4 [PMID 14598172]; SLC27A2 [PMID 1735445, 1988962, 2355017, 6361812, 7061426, 7150652 and 5 more]; SLC27A5 [PMID 1735445, 1988962, 2355017, 6361812, 6639941, 7892212]; SLC38A1 [PMID 1296212, 3003500, 4762917, 4797019, 4822504, 5059882 and 7 more]; SLC38A2 [PMID 1296212, 3003500, 4762917, 4797019, 4822504, 5059882 and 7 more]; SLC38A3 [PMID 1296212, 3003500, 4762917, 4797019, 4822504, 5059882 and 3 more]; SLC38A4 [PMID 1296212, 3003500, 4762917, 4797019, 4822504, 5059882 and 7 more]; SLC38A5 [PMID 1296212, 3003500, 4762917, 4797019, 4822504, 5059882 and 3 more]; SLC3A2 [PMID 1296212, 3003500, 4762917, 4797019, 4822504, 5059882 and 6 more]; SLC6A14 [PMID 1296212, 3003500, 4762917, 4797019, 4822504, 5059882 and 8 more]; SLC7A10 [PMID 1296212, 3003500, 4762917, 4797019, 4822504, 5059882 and 4 more].
NME6 catalyses a step that follows the step catalysed by SLC7A5 [PMID 1296212, 3003500, 4762917, 4797019, 4822504, 5059882 and 3 more]; SLC7A6 [PMID 1296212, 3003500, 4762917, 4797019, 4822504, 5059882 and 8 more]; SLC7A7 [PMID 1296212, 3003500, 4762917, 4797019, 4822504, 5059882 and 3 more]; SLC7A9 [PMID 1296212, 1968061, 3003500, 3511062, 4762917, 4797019 and 9 more]; SOAT1 [PMID 1735445, 1988962, 2355017, 6361812, 7892212, 8407899 and 1 more]; TCIRG1 [PMID 10224039, 12628346]; TMEM54 [PMID 1296212, 3003500, 4762917, 4797019, 4822504, 5059882 and 3 more]; UCK1 [PMID 1527001, 7864626, 8509416, 10449533, 11108725, 17180682]; UCK2 [PMID 1527001, 7864626, 8509416, 10449533, 11108725, 17180682]; UEVLD [PMID 1296212, 2440048, 3003500, 4762917, 4797019, 4822504 and 6 more]; UGP2 [PMID 9119383]; UGT1A1 [PMID 1339448, 2229315, 2627761, 3090812, 3988241, 7263841 and 11 more].
NME6 catalyses a step that precedes the step catalysed by AACS [PMID 7061426, 7150652, 8717435, 16906315]; ACAA1 [PMID 1735445, 1988962, 2355017, 6361812, 7892212, 8584017]; ACAA2 [PMID 1735445, 1988962, 2355017, 6361812, 7892212, 8584017]; ACAD8 [PMID 11768308]; ACAD9 [PMID 11768308]; ACADL [PMID 11768308]; ACADM [PMID 11768308]; ACADVL [PMID 11768308]; ACAT1 [PMID 1735445, 1988962, 2355017, 6361812, 7892212, 8584017]; ACAT2 [PMID 1735445, 1988962, 2355017, 6361812, 7892212, 8584017]; ACO1 [PMID 7061426, 7150652, 8717435, 16906315]; ACO2 [PMID 7061426, 7150652, 8717435, 16906315]; ACOT8 [PMID 179827, 9305892]; ACOX1 [PMID 11768308]; ACOX3 [PMID 11768308]; ACSL1 [PMID 1735445, 1988962, 2355017, 6361812, 7061426, 7150652 and 5 more]; ACSL3 [PMID 1735445, 1988962, 2355017, 6361812, 7061426, 7150652 and 5 more]; ACSL4 [PMID 1735445, 1988962, 2355017, 6361812, 7061426, 7150652 and 5 more]; ACSL5 [PMID 1735445, 1988962, 2355017, 6361812, 7061426, 7150652 and 6 more]; ACSS1 [PMID 7061426, 7150652, 8717435, 16906315]; ACSS2 [PMID 7061426, 7150652, 8717435, 16906315]; ACSS3 [PMID 7061426, 7150652, 8717435, 16906315]; ADCY1 [PMID 1427768, 7860067, 7959689, 8076676, 10481931, 11299302 and 7 more]; ADCY10 [PMID 1427768, 7860067, 7959689, 8076676, 10481931, 11299302 and 7 more]; ADCY3 [PMID 1427768, 7860067, 7959689, 8076676, 10481931, 11299302 and 7 more].
NME6 catalyses a step that precedes the step catalysed by ADCY4 [PMID 1427768, 7860067, 7959689, 8076676, 10481931, 11299302 and 7 more]; ADCY5 [PMID 1427768, 7860067, 7959689, 8076676, 10481931, 11299302 and 7 more]; ADCY6 [PMID 1427768, 7860067, 7959689, 8076676, 10481931, 11299302 and 7 more]; ADCY7 [PMID 1427768, 7860067, 7959689, 8076676, 10481931, 11299302 and 7 more]; ADCY9 [PMID 1427768, 7860067, 7959689, 8076676, 10481931, 11299302 and 7 more]; ADH1A [PMID 1968061, 3511062, 4436331, 8460164]; ADH1B [PMID 1968061, 3511062, 4436331, 8460164]; ADH1C [PMID 1968061, 3511062, 4436331, 8460164]; ADH4 [PMID 1968061, 3511062, 4436331, 8460164]; ADH5 [PMID 1968061, 3511062, 4436331, 8460164]; ADH6 [PMID 1968061, 3511062, 4436331, 8460164]; ADH7 [PMID 1968061, 3511062, 4436331, 8460164]; AK1; AK5 [PMID 9434148, 10215863]; AK7; ALDH1A3 [PMID 11078702]; ALDH3A1 [PMID 11078702]; ALDH3B1 [PMID 11078702]; ALDH3B2 [PMID 11078702]; ALDH5A1 [PMID 4276999, 11945275]; ANPEP [PMID 1968061, 3511062, 12675513]; AOX1 [PMID 131802, 1810251]; APRT [PMID 6014, 20958, 4383524, 4391087, 7107625, 7107626 and 5 more]; ATP6V0A1 [PMID 9572882, 9916796, 10224039, 10888887, 12628346, 18157129 and 2 more]; ATP6V0A2 [PMID 10224039, 12628346].
NME6 catalyses a step that precedes the step catalysed by ATP6V0A4 [PMID 10224039, 12628346]; ATP6V0B [PMID 9572882, 9916796, 10224039, 10888887, 12628346, 18157129 and 2 more]; ATP6V0C [PMID 9572882, 9916796, 10224039, 10888887, 12628346, 18157129 and 2 more]; ATP6V0D1 [PMID 9572882, 9916796, 10224039, 10888887, 12628346, 18157129 and 2 more]; ATP6V0D2 [PMID 10224039, 12628346]; ATP6V0E1 [PMID 9572882, 9916796, 10224039, 10888887, 12628346, 18157129 and 2 more]; ATP6V1A [PMID 9572882, 9916796, 10224039, 10888887, 12628346, 18157129 and 2 more]; ATP6V1B1 [PMID 10224039, 12628346]; ATP6V1B2 [PMID 9572882, 9916796, 10224039, 10888887, 12628346, 18157129 and 2 more]; ATP6V1C1 [PMID 9572882, 9916796, 10224039, 10888887, 12628346, 18157129 and 2 more]; ATP6V1C2 [PMID 10224039, 12628346]; ATP6V1D [PMID 9572882, 9916796, 10224039, 10888887, 12628346, 18157129 and 2 more]; ATP6V1E1 [PMID 9572882, 9916796, 10224039, 10888887, 12628346, 18157129 and 2 more]; ATP6V1E2 [PMID 10224039, 12628346]; ATP6V1F [PMID 9572882, 9916796, 10224039, 10888887, 12628346, 18157129 and 2 more]; ATP6V1G1 [PMID 9572882, 9916796, 10224039, 10888887, 12628346, 18157129 and 2 more]; ATP6V1G2 [PMID 10224039, 12628346]; ATP6V1G3 [PMID 10224039, 12628346]; ATP6V1H [PMID 9572882, 9916796, 10224039, 10888887, 12628346, 18157129 and 2 more]; BCAT1 [PMID 1968061, 3511062, 6933702, 9165094]; CAD [PMID 6469715, 8967971, 10347152, 10585400]; CDS1 [PMID 9115637]; CFAP410 [PMID 1735445, 1988962, 2355017, 6361812, 7892212]; CMAS [PMID 9689047]; CMPK1 [PMID 10462544, 11912132].
NME6 catalyses a step that precedes the step catalysed by CNDP1 [PMID 1296212, 3003500, 4762917, 4797019, 4822504, 4919261 and 5 more]; CNDP2 [PMID 1296212, 3003500, 4762917, 4797019, 4822504, 4919261 and 5 more]; CRAT [PMID 1735445, 1988962, 2355017, 3759988, 6361812, 7892212 and 1 more]; CTPS1 [PMID 16179339]; CTPS2 [PMID 10899599, 16179339]; DTYMK [PMID 8967971, 10585400]; ELOVL1 [PMID 1735445, 1988962, 2355017, 6361812, 7892212, 10970790]; ENO2 [PMID 5939, 6626557, 8967971, 10585400]; ENO3 [PMID 5939, 6626557, 8967971, 10585400]; ENTPD1 [PMID 31912, 237878, 1968061, 3511062, 4380255, 8529670 and 5 more]; ENTPD2 [PMID 31912, 237878, 1968061, 3511062, 4380255, 8981046 and 4 more]; ENTPD3 [PMID 31912, 237878, 1968061, 3511062, 4380255, 8981046 and 3 more]; ENTPD8 [PMID 31912, 237878, 1968061, 3511062, 4380255, 8981046 and 3 more]; ESD [PMID 1968061, 3511062, 4436331, 8460164]; FDFT1 [PMID 1318747, 1527001, 7864626, 8509416, 11108725, 17180682]; FPGS [PMID 1968061, 3511062, 10777604]; GAD1 [PMID 1924293, 1968061, 3511062, 8088791]; GAD2 [PMID 1924293, 1968061, 3511062, 8088791]; GCLC [PMID 1968061, 3511062]; GCLM [PMID 1968061, 3511062]; GGT1 [PMID 1296212, 1968061, 3003500, 3511062, 4762917, 4797019 and 4 more]; GLO1 [PMID 1968061, 3511062, 7684374, 8449929]; GLUL [PMID 1968061, 3511062]; GNE [PMID 4310599, 11278832]; GOT1 [PMID 1968061, 2225456, 3346220, 3511062, 6930651, 7113743 and 1 more].
NME6 catalyses a step that precedes the step catalysed by GPT [PMID 1296212, 1968061, 3003500, 3511062, 4762917, 4797019 and 6 more]; GPT2 [PMID 1296212, 1968061, 3003500, 3511062, 4762917, 4797019 and 6 more]; GPX2 [PMID 1968061, 3511062, 15802613, 17015272, 17015273]; GPX4 [PMID 1968061, 3511062, 15802613, 17015272, 17015273]; GUCY1A1 [PMID 1352257, 7601467, 7761400, 7777544, 7954658, 8838319 and 8 more]; GUCY1A2 [PMID 1352257, 7601467, 7761400, 7777544, 7954658, 8838319 and 8 more]; GUCY1B1 [PMID 1352257, 7601467, 7761400, 7777544, 7954658, 8838319 and 8 more]; GUCY1B2 [PMID 1352257, 7601467, 7761400, 7777544, 7954658, 8838319 and 8 more]; GUCY2C [PMID 1352257, 7601467, 7761400, 7777544, 7954658, 8838319 and 8 more]; GUCY2D [PMID 1352257, 7601467, 7761400, 7777544, 7954658, 8838319 and 8 more]; GUCY2F [PMID 1352257, 7601467, 7761400, 7777544, 7954658, 8838319 and 8 more]; GUK1; HADHB [PMID 1735445, 1988962, 2355017, 6361812, 7892212, 8584017]; HIBCH [PMID 1968061, 3511062]; HMGCR [PMID 9923963, 11306702]; HPRT1 [PMID 6014, 20958, 4383524, 4391087, 7107625, 7107626 and 5 more]; IDH1 [PMID 319948, 894284, 1296212, 1735445, 1988962, 2355017 and 11 more]; IDH2 [PMID 319948, 894284, 1296212, 1735445, 1988962, 2355017 and 11 more]; ITPA [PMID 7050910, 10727395, 11278832]; KIAA0319 [PMID 4276999, 11945275]; KYAT1 [PMID 1968061, 3511062, 8908429, 10559215, 10756023]; LAP3 [PMID 1968061, 3511062, 12675513]; LDHA [PMID 2440048, 8967971, 10585400, 11377399, 15240094]; LDHAL6A [PMID 2440048, 8967971, 10585400, 11377399, 15240094]; LDHAL6B [PMID 2440048, 8967971, 10585400, 11377399, 15240094].
NME6 catalyses a step that precedes the step catalysed by LDHB [PMID 2440048, 8967971, 10585400, 11377399, 15240094]; LDHD [PMID 8967971, 10585400, 11955284, 12127981]; LGSN [PMID 1968061, 3511062]; MARK1 [PMID 1735445, 1988962, 2355017, 6361812, 7892212]; MECR [PMID 1968061, 3511062, 9639574, 15845418, 16600197]; MYO5B [PMID 1735445, 1988962, 2355017, 6361812, 7892212, 8584017]; NADK; NANS [PMID 8967971, 10585400, 10749855]; NME1 [PMID 8967971, 10585400]; NME1-NME2 [PMID 8967971, 10585400]; NME2 [PMID 8967971, 10585400]; NME3 [PMID 8967971, 10585400]; NME4 [PMID 8967971, 10585400]; NME5 [PMID 8967971, 10585400]; NME7 [PMID 8967971, 10585400]; NPR1 [PMID 1352257, 7601467, 7761400, 7777544, 7954658, 8838319 and 8 more]; OTC [PMID 7061426, 7150652, 8717435, 16906315]; PCYT1A [PMID 7918629]; PCYT1B; PCYT2 [PMID 9083101]; PECR [PMID 1968061, 3511062, 9639574, 15845418, 16600197]; PFKL [PMID 1735445, 1988962, 2355017, 6361812, 7892212]; PFKM [PMID 1735445, 1988962, 2355017, 6361812, 7892212]; PFKP [PMID 1735445, 1988962, 2355017, 6361812, 7892212]; PKLR [PMID 3126495, 8967971, 10585400].
NME6 catalyses a step that precedes the step catalysed by PKM [PMID 1854723, 8967971, 10585400]; PLPBP [PMID 1296212, 3003500, 4762917, 4797019, 4822504, 5059882 and 1 more]; PPCDC [PMID 438652, 1735445, 1988962, 2355017, 6173037, 6361812 and 4 more]; PSAT1 [PMID 1968061, 3511062, 12633500]; QPRT [PMID 422125, 1577759, 4288894, 4803836, 9689047]; RPL36A [PMID 11923312, 12906824, 15893380]; RRM1 [PMID 14729598, 16376858]; RRM2 [PMID 14729598, 16376858]; SGPL1 [PMID 1459, 8132483, 14598172, 18406340]; SI [PMID 11945275]; SLC16A3 [PMID 7835905, 8476015, 8967971, 9425115, 9508842, 9649795 and 6 more]; SLC16A7 [PMID 7835905, 8476015, 8967971, 9425115, 9508842, 9649795 and 7 more]; SLC17A6 [PMID 1968061, 3511062, 11432869, 12811560, 15383652]; SLC17A7 [PMID 1968061, 3511062, 11432869, 12811560, 15383652]; SLC17A8 [PMID 1968061, 3511062, 11432869, 12811560, 15383652]; SLC1A4 [PMID 1296212, 3003500, 4762917, 4797019, 4822504, 5059882 and 2 more]; SLC1A5 [PMID 1296212, 3003500, 4762917, 4797019, 4822504, 5059882 and 2 more]; SLC25A12 [PMID 1968061, 3511062, 14598172]; SLC25A13 [PMID 1968061, 3511062, 14598172]; SLC25A18 [PMID 1968061, 3511062, 14598172]; SLC25A19 [PMID 8967971, 10585400, 11226231]; SLC25A22 [PMID 1968061, 3511062, 14598172]; SLC25A4 [PMID 14598172]; SLC27A2 [PMID 1735445, 1988962, 2355017, 6361812, 7061426, 7150652 and 5 more]; SLC27A5 [PMID 1735445, 1988962, 2355017, 6361812, 6639941, 7892212].
NME6 catalyses a step that precedes the step catalysed by SLC36A1 [PMID 1296212, 3003500, 4762917, 4797019, 4822504, 5059882 and 3 more]; SLC38A3 [PMID 1296212, 3003500, 4762917, 4797019, 4822504, 5059882 and 3 more]; SLC38A5 [PMID 1296212, 3003500, 4762917, 4797019, 4822504, 5059882 and 3 more]; SLC3A1 [PMID 1296212, 3003500, 4762917, 4797019, 4822504, 5059882 and 5 more]; SLC3A2 [PMID 1296212, 1968061, 3003500, 3511062, 4762917, 4797019 and 6 more]; SLC7A10 [PMID 1296212, 3003500, 4762917, 4797019, 4822504, 5059882 and 4 more]; SLC7A11 [PMID 1968061, 3511062, 14770310]; SLC7A5 [PMID 1296212, 3003500, 4762917, 4797019, 4822504, 5059882 and 3 more]; SLC7A6 [PMID 1296212, 3003500, 4762917, 4797019, 4822504, 5059882 and 6 more]; SLC7A9 [PMID 1296212, 1968061, 3003500, 3511062, 4762917, 4797019 and 13 more]; TCIRG1 [PMID 10224039, 12628346]; TMEM54 [PMID 8967971, 10585400]; UAP1 [PMID 8025165, 9603950]; UAP1L1 [PMID 9603950]; UCK1 [PMID 1527001, 7864626, 8509416, 10449533, 11108725, 17180682]; UCK2 [PMID 1527001, 7864626, 8509416, 10449533, 11108725, 17180682]; UEVLD [PMID 2440048, 8967971, 10585400, 11377399, 15240094]; UGP2 [PMID 8631325, 9119383].
NME6 controls consumption of (R)-carnitine [PMID 1735445, 1988962, 2355017, 6361812, 7892212]; 2'-deoxyinosine-5'-diphosphate [PMID 7050910]; 2-trans,6-trans-farnesyl diphosphate(3-) [PMID 1527001, 7864626, 8509416, 11108725, 17180682]; ADP; ATP(4-); CDP(3-); CTP(4-); GDP(3-); GTP(4-); IDP(3-); ITP(3-); L-cysteinylglycine [PMID 1968061, 3511062]; L-glutamate(1-) [PMID 1968061, 3511062]; L-glutamine [PMID 1296212, 3003500, 4762917, 4797019, 4822504, 5059882 and 1 more]; UDP(3-); UTP(4-); arachidonoyl-CoA(4-) [PMID 1735445, 1988962, 2355017, 6361812, 7892212]; coenzyme A(4-) [PMID 1735445, 1988962, 2355017, 6361812, 7892212]; dADP(3-); dATP(4-); dCDP(3-); dCTP; dGDP(3-); dGTP; dITP(4-) [PMID 7050910].
NME6 controls consumption of dTDP(3-) [PMID 8967971, 10585400]; dTTP(4-) [PMID 8967971, 10585400]; dUDP(3-); dUTP; glutathionate(1-) [PMID 1968061, 3511062]; phosphoenolpyruvate [PMID 8967971, 10585400]; presqualene diphosphate(3-) [PMID 1527001, 7864626, 8509416, 11108725, 17180682]; pyruvate [PMID 1296212, 3003500, 4762917, 4797019, 4822504, 5059882 and 3 more].
NME6 controls production of (R)-carnitine [PMID 1735445, 1988962, 2355017, 6361812, 7892212]; 2'-deoxyinosine-5'-diphosphate [PMID 7050910]; 2-oxoglutaramate [PMID 1296212, 3003500, 4762917, 4797019, 4822504, 5059882 and 1 more]; 2-trans,6-trans-farnesyl diphosphate(3-) [PMID 1527001, 7864626, 8509416, 11108725, 17180682]; ADP; ATP(4-); CDP(3-); CTP(4-); GDP(3-); GTP(4-); IDP(3-); ITP(3-); L-alanine [PMID 1296212, 3003500, 4762917, 4797019, 4822504, 5059882 and 1 more]; L-cysteinylglycine [PMID 1968061, 3511062]; L-glutamate(1-) [PMID 1968061, 3511062]; UDP(3-); UTP(4-); arachidonoyl-CoA(4-) [PMID 1735445, 1988962, 2355017, 6361812, 7892212]; coenzyme A(4-) [PMID 1735445, 1988962, 2355017, 6361812, 7892212]; dADP(3-); dATP(4-); dCDP(3-); dCTP; dGDP(3-); dGTP.
NME6 controls production of dITP(4-) [PMID 7050910]; dTDP(3-) [PMID 8967971, 10585400]; dTTP(4-) [PMID 8967971, 10585400]; dUDP(3-); dUTP; glutathionate(1-) [PMID 1968061, 3511062]; phosphoenolpyruvate [PMID 8967971, 10585400]; presqualene diphosphate(3-) [PMID 1527001, 7864626, 8509416, 11108725, 17180682]; pyruvate [PMID 8967971, 10585400].